Simazine
KEGG compound C11172

## Properties
* Formula: C7H12ClN5
* Exact mass: 201.0781
* Mol weight: 201.66

## Classification
* Endocrine disrupting compounds > Pesticides and herbicides > Triazine herbicides
* Pesticides > Pesticides > Herbicides > Triazine herbicides

## Cross-references
* CAS: 122-34-9
* PubChem: 13354
* NIKKAJI: J2.927K
